MEF2D (myocyte enhancer factor 2D)
Homo sapiens, CollecTRI2

Regulator class: DNA-binding transcription factor
Content: signed links from curated resources and from text mining of abstracts (ExTRI2); counts in brackets are statements of an increase or a decrease

Activated targets (62):
- MYH7 (myosin heavy chain 7): ExTRI2, SIGNOR, GEREDB (4 up, 0 down); PMID 17111365, 29190899
- ICOS (inducible T cell costimulator): ExTRI2; PMID 32790649
- MMP9 (matrix metallopeptidase 9): ExTRI2 (2 up, 0 down); PMID 29218083, 26563368
- MMP2 (matrix metallopeptidase 2): ExTRI2; PMID 29218083
- RPRM (reprimo, TP53 dependent G2 arrest mediator homolog): ExTRI2 (2 up, 0 down); PMID 24390737, 25814384
- ITGB1 (integrin subunit beta 1): ExTRI2 (2 up, 0 down); PMID 37828611
- CDKN1A (cyclin dependent kinase inhibitor 1A): ExTRI2, NTNU Curated (5 up, 1 down); PMID 24279793, 24390737, 25733682, 25814384
- GATA3 (GATA binding protein 3): ExTRI2; PMID 30171027
- PDE6H (phosphodiesterase 6H): ExTRI2; PMID 25757744
- CD14 (CD14 molecule): ExTRI2, TRRUST, GEREDB (6 up, 0 down); PMID 12213324
- GUCA1B (guanylate cyclase activator 1B): ExTRI2; PMID 25757744
- MYH10 (myosin heavy chain 10): SIGNOR (2 up, 0 down); PMID 15728583
- MAPK1 (mitogen-activated protein kinase 1): ExTRI2 (2 up, 0 down); PMID 34339801
- ARR3 (arrestin 3): ExTRI2; PMID 25757744
- PPARGC1A (PPARG coactivator 1 alpha): ExTRI2, Pavlidis2021 (3 up, 0 down); PMID 19553684, 28738418, 28820076
- MYH2 (myosin heavy chain 2): SIGNOR (2 up, 0 down); PMID 15728583
- HEPHL1 (hephaestin like 1): ExTRI2; PMID 19923262
- ZEB1 (zinc finger E-box binding homeobox 1): ExTRI2; PMID 27364559
- HOXA9 (homeobox A9): ExTRI2; PMID 35301220
- CCND1 (cyclin D1): ExTRI2 (2 up, 0 down); PMID 29218083, 28498474
- CD274 (CD274 molecule): ExTRI2 (6 up, 1 down); PMID 31678303, 34307695
- BCL2 (BCL2 apoptosis regulator): ExTRI2; PMID 19458239, 35301220
- PTEN (phosphatase and tensin homolog): ExTRI2; PMID 26294766
- CDK1 (cyclin dependent kinase 1): ExTRI2; PMID 31799650
- XRCC4 (X-ray repair cross complementing 4): ExTRI2; PMID 35642638
- AKT1 (AKT serine/threonine kinase 1): ExTRI2 (2 up, 0 down); PMID 29218083, 26294766
- GADD45A (growth arrest and DNA damage inducible alpha): ExTRI2; PMID 24390737
- ZBTB7A (zinc finger and BTB domain containing 7A): ExTRI2; PMID 26164003
- MYOG (myogenin): ExTRI2 (3 up, 0 down); PMID 23523791, 20716948
- ACTA1 (actin alpha 1, skeletal muscle): ExTRI2; PMID 29190899
- SOD3 (superoxide dismutase 3): ExTRI2 (2 up, 0 down); PMID 29842805
- NPPA (natriuretic peptide A): ExTRI2; PMID 29190899
- BAX (BCL2 associated X, apoptosis regulator): ExTRI2; PMID 28498474
- MYF6 (myogenic factor 6): SIGNOR (2 up, 0 down); PMID 7739551
- ORC1 (origin recognition complex subunit 1): ExTRI2; PMID 37772772
- TNNI3 (troponin I3, cardiac type): ExTRI2; PMID 9738004
- TP53 (tumor protein p53): ExTRI2; PMID 28498474
- HDAC9 (histone deacetylase 9): ExTRI2 (4 up, 0 down); PMID 31754707, 23524580, 35076395, 27507882, 27824051
- EGFR (epidermal growth factor receptor): ExTRI2; PMID 26563368
- EP300 (EP300 lysine acetyltransferase): GEREDB; PMID 11096067
- JUN (Jun proto-oncogene, AP-1 transcription factor subunit): ExTRI2, TRRUST, GOA, DoRothEA_A (9 up, 0 down); PMID 12054430, 7760790, 12075451, 9252389, 20590529, 8798771
- SLC2A4 (solute carrier family 2 member 4): ExTRI2, NTNU Curated (3 up, 2 down); PMID 18326493, 16024167, 18957617, 10748204, 11934664, 15494613, 12893821
- CDC25C (cell division cycle 25C): ExTRI2; PMID 31799650
- IL10 (interleukin 10): ExTRI2, CytReg (8 up, 3 down); PMID 25890150, 32790649, 32725155, 32311345
- GSK3B (glycogen synthase kinase 3 beta): ExTRI2; PMID 29218083
- NFE2L2 (NFE2 like bZIP transcription factor 2): ExTRI2 (4 up, 0 down); PMID 28461502, 32407713
- GADD45B (growth arrest and DNA damage inducible beta): ExTRI2; PMID 24390737
- CD28 (CD28 molecule): ExTRI2; PMID 10403485
- DYRK1A (dual specificity tyrosine phosphorylation regulated kinase 1A): ExTRI2; PMID 28775333
- CACNA1S (calcium voltage-gated channel subunit alpha1 S): ExTRI2; PMID 25757744
- NUSAP1 (nucleolar and spindle associated protein 1): ExTRI2 (2 up, 0 down); PMID 37653017, 33650655
- ITGB4 (integrin subunit beta 4): ExTRI2 (2 up, 0 down); PMID 37828611
- CCNB1 (cyclin B1): ExTRI2; PMID 29218083
- ATF3 (activating transcription factor 3): TRRUST, DoRothEA_A (2 up, 0 down); PMID 17108111
- SLC22A5 (solute carrier family 22 member 5): ExTRI2; PMID 36293168
- CTLA4 (cytotoxic T-lymphocyte associated protein 4): ExTRI2; PMID 32790649
- IKBKE (inhibitor of nuclear factor kappa B kinase subunit epsilon): ExTRI2; PMID 31218100
- MYC (MYC proto-oncogene, bHLH transcription factor): ExTRI2; PMID 35301220
- DES (desmin): SIGNOR (2 up, 0 down); PMID 25653159
- EXO1 (exonuclease 1): ExTRI2; PMID 35642638
- CLDN14 (claudin 14): ExTRI2; PMID 35121889
- MYH1 (myosin heavy chain 1): SIGNOR (2 up, 0 down); PMID 15728583

Repressed targets (23):
- AMOTL2 (angiomotin like 2): ExTRI2; PMID 35698637
- BDNF (brain derived neurotrophic factor): ExTRI2; PMID 22973001
- CEBPE (CCAAT enhancer binding protein epsilon): ExTRI2; PMID 34597364
- CLDN5 (claudin 5): ExTRI2 (1 up, 1 down); PMID 26356851
- DUSP6 (dual specificity phosphatase 6): ExTRI2; PMID 25217591
- FAS (Fas cell surface death receptor): ExTRI2; PMID 31754707
- IL1B (interleukin 1 beta): ExTRI2 (0 up, 2 down); PMID 37458356, 34234510
- IL21 (interleukin 21): ExTRI2; PMID 36961907
- INS (insulin): ExTRI2 (0 up, 3 down); PMID 35316768
- MEF2A (myocyte enhancer factor 2A): ExTRI2 (0 up, 2 down); PMID 10748204, 11555650, 34290714
- NLRP3 (NLR family pyrin domain containing 3): ExTRI2 (0 up, 2 down); PMID 34234510
- NOS2 (nitric oxide synthase 2): ExTRI2 (0 up, 3 down); PMID 34234510, 37458356
- NR4A1 (nuclear receptor subfamily 4 group A member 1): ExTRI2, NTNU Curated (2 up, 3 down); PMID 15171250, 16264271, 10944115, 12753745, 23536182
- OCLN (occludin): ExTRI2 (1 up, 1 down); PMID 26356851
- PAX5 (paired box 5): ExTRI2 (0 up, 2 down); PMID 30478446
- SH2D1A (SH2 domain containing 1A): ExTRI2 (0 up, 3 down); PMID 36961907
- SMARCA2 (SWI/SNF related BAF chromatin remodeling complex subunit ATPase 2): ExTRI2 (0 up, 3 down); PMID 24913006, 23524580, 27487558, 27827316
- SORBS2 (sorbin and SH3 domain containing 2): ExTRI2 (0 up, 2 down); PMID 31911856
- SOST (sclerostin): TRRUST, DoRothEA_A (0 up, 2 down); PMID 17696759
- SPRY4 (sprouty RTK signaling antagonist 4): ExTRI2 (0 up, 2 down); PMID 34339801
- TJP1 (tight junction protein 1): ExTRI2 (1 up, 1 down); PMID 26356851
- TNF (tumor necrosis factor): ExTRI2; PMID 25890150
- VCAM1 (vascular cell adhesion molecule 1): ExTRI2; PMID 35121889

Targets with no sign in the literature, given a positive sign by the database's default rules (14):
- AQP2 (aquaporin 2): ExTRI2; PMID 28298358
- ARC (activity regulated cytoskeleton associated protein): ExTRI2; PMID 31654083
- ATM (ATM serine/threonine kinase): TRRUST; PMID 24672010
- BCL2L2 (BCL2 like 2): ExTRI2; PMID 19458239
- FANCD2 (FA complementation group D2): ExTRI2; PMID 35642638
- FNIP1 (folliculin interacting protein 1): ExTRI2; PMID 37772772
- FNIP2 (folliculin interacting protein 2): ExTRI2; PMID 37772772
- FOXP3 (forkhead box P3): ExTRI2; PMID 32790649
- HDAC7 (histone deacetylase 7): TRRUST; PMID 15171250
- HPSE (heparanase): ExTRI2; PMID 31218100
- IRF7 (interferon regulatory factor 7): ExTRI2; PMID 34234510
- KLF4 (KLF transcription factor 4): ExTRI2; PMID 26356851
- KLF6 (KLF transcription factor 6): ExTRI2; PMID 23547561
- PLAUR (plasminogen activator, urokinase receptor): ExTRI2; PMID 35875662
